A compound

## Properties
Formula: C3H6O5S
Exact mass: 153.9936
Mol weight: 154.14

## Reactions
3-Sulfopropionyl-CoA + ADP + Orthophosphate <=> this compound + ATP + CoA (R13572, EC 6.2.1.-)

## Pathways
Sulfoquinovose metabolism (map00566)

This compound is 3-Sulfopropionate.
KEGG compound C23081
Also called: 3-Sulfopropionic acid

## Cross-references
CAS: 6306-41-8
PubChem: 519518012
